GLYCTK (HGNC:24247)
GO-CAM causal activity model. Organism: Homo sapiens.

Activities:
1. glycerate kinase activity, enabled by GLYCTK [mutant phenotype: PMID 31837836]

Gene products: GLYCTK